# GDF2 mutation
KEGG variant 2658v1, Homo sapiens
Type: Loss of function
Gene: GDF2  growth differentiation factor 2

Variations:
  mutations; OmimVar: 605120

Networks:
  TGFB signaling (nt06507)

Diseases:
  Hereditary hemorrhagic telangiectasia (H00533)

References:
  Bernabeu C et al. Potential Second-Hits in Hereditary Hemorrhagic Telangiectasia. J Clin Med 9:E3571 (2020) PMID:33167572
